iECSE_1348: Transport, Outer Membrane Porin (part 1 of 2)
Organism: Escherichia coli SE11
271 reactions and 7 genes.

1. (R)-Propane-1,2-diol transport via diffusion (extracellular to periplasm) (12PPDRtex)
   (R)-Propane-1,2-diol [extracellular space] <-> (R)-Propane-1,2-diol [periplasm]
   Genes: ECSE_0261 or ECSE_0988 or ECSE_1460 or ECSE_2483

2. (S)-Propane-1,2-diol transport via diffusion (extracellular to periplasm) (12PPDStex)
   (S)-Propane-1,2-diol [extracellular space] <-> (S)-Propane-1,2-diol [periplasm]
   Genes: ECSE_0261 or ECSE_0988 or ECSE_1460 or ECSE_2483

3. 23cAMP transport via diffusion (extracellular to periplasm) (23CAMPtex)
   2',3'-Cyclic AMP [extracellular space] <-> 2',3'-Cyclic AMP [periplasm]
   Genes: ECSE_0261 or ECSE_0988 or ECSE_1460 or ECSE_2483

4. 23cCMP transport via diffusion (extracellular to periplasm) (23CCMPtex)
   2',3'-Cyclic CMP [extracellular space] <-> 2',3'-Cyclic CMP [periplasm]
   Genes: ECSE_0261 or ECSE_0988 or ECSE_1460 or ECSE_2483

5. 23cGMP transport via diffusion (extracellular to periplasm) (23CGMPtex)
   2',3'-Cyclic GMP [extracellular space] <-> 2',3'-Cyclic GMP [periplasm]
   Genes: ECSE_0261 or ECSE_0988 or ECSE_1460 or ECSE_2483

6. 23cUMP transport via diffusion (extracellular to periplasm) (23CUMPtex)
   2',3'-Cyclic UMP [extracellular space] <-> 2',3'-Cyclic UMP [periplasm]
   Genes: ECSE_0261 or ECSE_0988 or ECSE_1460 or ECSE_2483

7. 2,3-diaminopropionate transport via diffusion (23DAPPAtex)
   2,3-diaminopropionate [extracellular space] <-> 2,3-diaminopropionate [periplasm]
   Genes: ECSE_0261 or ECSE_0988 or ECSE_1460 or ECSE_2483

8. Meso-2,6-Diaminoheptanedioate transport via diffusion (extracellular to periplasm) (26DAHtex)
   Meso-2,6-Diaminoheptanedioate [extracellular space] <-> Meso-2,6-Diaminoheptanedioate [periplasm]
   Genes: ECSE_0261 or ECSE_0988 or ECSE_1460 or ECSE_2483

9. Dihydroxyphenylacetaldehyde transport via diffusion (extracellular to periplasm) (34dhpactex)
   3,4-Dihydroxyphenylacetaldehyde [extracellular space] <-> 3,4-Dihydroxyphenylacetaldehyde [periplasm]
   Genes: ECSE_0261 or ECSE_0988 or ECSE_1460 or ECSE_2483

10. 3AMP transport via diffusion (extracellular to periplasm) (3AMPtex)
   3 AMP [extracellular space] <-> 3 AMP [periplasm]
   Genes: ECSE_0261 or ECSE_0988 or ECSE_1460 or ECSE_2483

11. 3CMP transport via diffusion (extracellular to periplasm) (3CMPtex)
   3 CMP [extracellular space] <-> 3 CMP [periplasm]
   Genes: ECSE_0261 or ECSE_0988 or ECSE_1460 or ECSE_2483

12. 3GMP transport via diffusion (extracellular to periplasm) (3GMPtex)
   Guanosine 3 phosphate [extracellular space] <-> Guanosine 3 phosphate [periplasm]
   Genes: ECSE_0988 or ECSE_1460 or ECSE_2483 or ECSE_0261

13. 5-Dehydro-D-gluconate transport via diffusion (extracellular to periplasm) (5DGLCNtex)
   5-Dehydro-D-gluconate [extracellular space] <-> 5-Dehydro-D-gluconate [periplasm]
   Genes: ECSE_0261 or ECSE_0988 or ECSE_2483 or ECSE_1460

14. 5-Methylthio-D-ribose transport via proton diffusion (extracellular to periplasm) (5MTRtex)
   5-Methylthio-D-ribose [extracellular space] <-> 5-Methylthio-D-ribose [periplasm]
   Genes: ECSE_1460 or ECSE_0988 or ECSE_2483 or ECSE_0261

15. 3-hydroxypropionate transport via diffusion (extracellular to periplasm) (3HPPtex)
   3-Hydroxypropanoate [extracellular space] <-> 3-Hydroxypropanoate [periplasm]
   Genes: ECSE_1460 or ECSE_0988 or ECSE_2483 or ECSE_0261

16. 4-aminobutyrate transport via diffusion (extracellular to periplasm) (ABUTtex)
   4-Aminobutanoate [extracellular space] <-> 4-Aminobutanoate [periplasm]
   Genes: ECSE_0261 or ECSE_0988 or ECSE_1460 or ECSE_2483

17. Acetoacetate transport via diffusion (extracellular to periplasm) (ACACtex)
   Acetoacetate [extracellular space] <-> Acetoacetate [periplasm]
   Genes: ECSE_0261 or ECSE_0988 or ECSE_1460 or ECSE_2483

18. Acetaldehyde transport via diffusion (extracellular to periplasm) (ACALDtex)
   Acetaldehyde [extracellular space] <-> Acetaldehyde [periplasm]
   Genes: ECSE_0261 or ECSE_0988 or ECSE_1460 or ECSE_2483

19. N-acetyl-D-galactosamine 1-phosphate transport via diffusion (extracellular to periplasm) (ACGAL1Ptex)
   N-Acetyl-D-galactosamine 1-phosphate [extracellular space] <-> N-Acetyl-D-galactosamine 1-phosphate [periplasm]
   Genes: ECSE_0261 or ECSE_0988 or ECSE_1460 or ECSE_2483

20. N-acetyl-D-galactosamine transport via diffusion (extracellular to periplasm) (ACGALtex)
   N-Acetyl-D-galactosamine [extracellular space] <-> N-Acetyl-D-galactosamine [periplasm]
   Genes: ECSE_0261 or ECSE_0988 or ECSE_1460 or ECSE_2483

21. LalaDgluMdap (tripeptide) transport via diffusion (extracellular to periplasm) (3PEPTtex)
   L-alanine-D-glutamate-meso-2,6-diaminoheptanedioate [extracellular space] <-> L-alanine-D-glutamate-meso-2,6-diaminoheptanedioate [periplasm]
   Genes: ECSE_0261 or ECSE_0988 or ECSE_1460 or ECSE_2483

22. 3UMP transport via diffusion (extracellular to periplasm) (3UMPtex)
   3 UMP [extracellular space] <-> 3 UMP [periplasm]
   Genes: ECSE_0261 or ECSE_0988 or ECSE_1460 or ECSE_2483

23. N-acetyl-D-glucosamine 1-phosphate transport via diffusion (extracellular to periplasm) (ACGAM1Ptex)
   N-Acetyl-D-glucosamine 1-phosphate [extracellular space] <-> N-Acetyl-D-glucosamine 1-phosphate [periplasm]
   Genes: ECSE_0261 or ECSE_0988 or ECSE_1460 or ECSE_2483

24. 4-hydroxyphenylacetaldehyde transport via diffusion (extracellular to periplasm) (4HOXPACDtex)
   4-Hydroxyphenylacetaldehyde [extracellular space] <-> 4-Hydroxyphenylacetaldehyde [periplasm]
   Genes: ECSE_0261 or ECSE_0988 or ECSE_1460 or ECSE_2483

25. N-Acetyl-D-glucosamine transport via diffusion (extracellular to periplasm) (ACGAtex)
   N-Acetyl-D-glucosamine [extracellular space] <-> N-Acetyl-D-glucosamine [periplasm]
   Genes: ECSE_0261 or ECSE_0988 or ECSE_1460 or ECSE_2483

26. LalaDgluMdapDala (pentapeptide) transport via diffusion (extracellular to periplasm) (4PEPTtex)
   L-alanine-D-glutamate-meso-2,6-diaminoheptanedioate-D-alanine [extracellular space] <-> L-alanine-D-glutamate-meso-2,6-diaminoheptanedioate-D-alanine [periplasm]
   Genes: ECSE_0261 or ECSE_0988 or ECSE_1460 or ECSE_2483

27. N-acetyl-D-mannosamine transport via diffusion (extracellular to periplasm) (ACMANAtex)
   N-Acetyl-D-mannosamine [extracellular space] <-> N-Acetyl-D-mannosamine [periplasm]
   Genes: ECSE_0261 or ECSE_0988 or ECSE_1460 or ECSE_2483

28. N-acetylmuramate transport via diffusion (extracellular to periplasm) (ACMUMtex)
   N-Acetylmuramate [extracellular space] -> N-Acetylmuramate [periplasm]
   Genes: ECSE_0261 or ECSE_0988 or ECSE_1460 or ECSE_2483

29. Agmatine transport via diffusion (extracellular to periplasm) (AGMtex)
   Agmatine [extracellular space] <-> Agmatine [periplasm]
   Genes: ECSE_0261 or ECSE_0988 or ECSE_1460 or ECSE_2483

30. O-Acetyl-L-serine transport via diffusion (extracellular to periplasm) (ACSERtex)
   O-Acetyl-L-serine [extracellular space] <-> O-Acetyl-L-serine [periplasm]
   Genes: ECSE_1460 or ECSE_2483 or ECSE_0261 or ECSE_0988

31. Acetate transport via diffusion (extracellular to periplasm) (ACtex)
   Acetate [extracellular space] <-> Acetate [periplasm]
   Genes: ECSE_0261 or ECSE_0988 or ECSE_1460 or ECSE_2483

32. Alpha-ketoglutarate transport via diffusion (extracellular to periplasm) (AKGtex)
   2-Oxoglutarate [extracellular space] <-> 2-Oxoglutarate [periplasm]
   Genes: ECSE_0261 or ECSE_0988 or ECSE_1460 or ECSE_2483

33. Adenine transport via diffusion (extracellular to periplasm) (ADEtex)
   Adenine [extracellular space] <-> Adenine [periplasm]
   Genes: ECSE_0261 or ECSE_0988 or ECSE_1460 or ECSE_2483

34. D-alanyl-D-alanine (DalaDala) transport via diffusion (extracellular to periplasm) (ALAALAtex)
   D-Alanyl-D-alanine [extracellular space] <-> D-Alanyl-D-alanine [periplasm]
   Genes: ECSE_0261 or ECSE_0988 or ECSE_1460 or ECSE_2483

35. L-alanine transport via diffusion (extracellular to periplasm) (ALAtex)
   L-Alanine [extracellular space] <-> L-Alanine [periplasm]
   Genes: ECSE_0261 or ECSE_0988 or ECSE_1460 or ECSE_2483

36. Allantoin transport via diffusion (extracellular to periplasm) (ALLTNtex)
   Allantoin [extracellular space] <-> Allantoin [periplasm]
   Genes: ECSE_0261 or ECSE_0988 or ECSE_1460 or ECSE_2483

37. Allose transport via diffusion (extracellular to periplasm) (ALLtex)
   D-Allose [extracellular space] <-> D-Allose [periplasm]
   Genes: ECSE_0261 or ECSE_0988 or ECSE_1460 or ECSE_2483

38. Arbutin transport via diffusion (extracellular to periplasm) (ARBTtex)
   Arbutin [extracellular space] -> Arbutin [periplasm]
   Genes: ECSE_2483 or ECSE_1460 or ECSE_0261 or ECSE_0988

39. L-arabinose transport via diffusion (extracellular to periplasm) (ARBtex)
   L-Arabinose [extracellular space] <-> L-Arabinose [periplasm]
   Genes: ECSE_0261 or ECSE_0988 or ECSE_1460 or ECSE_2483

40. L-arginine transport via diffusion (extracellular to periplasm) (ARGtex)
   L-Arginine [extracellular space] <-> L-Arginine [periplasm]
   Genes: ECSE_0261 or ECSE_0988 or ECSE_1460 or ECSE_2483

41. AMP transport via diffusion (extracellular to periplasm) (AMPtex)
   AMP [extracellular space] <-> AMP [periplasm]
   Genes: ECSE_2483 or ECSE_0988 or ECSE_1460 or ECSE_0261

42. GlcNAc-anhMurNAc transport via diffusion (extracellular to periplasm) (ANHGMtex)
   N-Acetyl-D-glucosamine(anhydrous)N-Acetylmuramic acid [extracellular space] <-> N-Acetyl-D-glucosamine(anhydrous)N-Acetylmuramic acid [periplasm]
   Genes: ECSE_0261 or ECSE_0988 or ECSE_1460 or ECSE_2483

43. L-ascorbate transport via diffusion (extracellular to periplasm) (ASCBtex)
   L-Ascorbate [extracellular space] <-> L-Ascorbate [periplasm]
   Genes: ECSE_0261 or ECSE_0988 or ECSE_1460 or ECSE_2483

44. L-asparagine transport via diffusion (extracellular to periplasm) (ASNtex)
   L-Asparagine [extracellular space] <-> L-Asparagine [periplasm]
   Genes: ECSE_0261 or ECSE_0988 or ECSE_1460 or ECSE_2483

45. Arsenite transport via diffusion (extracellular to periplasm) (ASO3tex)
   Arsenite [extracellular space] <-> Arsenite [periplasm]
   Genes: ECSE_0261 or ECSE_0988 or ECSE_1460 or ECSE_2483

46. L-aspartate transport via diffusion (extracellular to periplasm) (ASPtex)
   L-Aspartate [extracellular space] <-> L-Aspartate [periplasm]
   Genes: ECSE_0261 or ECSE_0988 or ECSE_1460 or ECSE_2483

47. Beta-alanine transport via diffusion (extracellular to periplasm) (BALAtex)
   Beta-Alanine [extracellular space] <-> Beta-Alanine [periplasm]
   Genes: ECSE_0261 or ECSE_0988 or ECSE_1460 or ECSE_2483

48. L-Cysteinylglycine transport via diffusion (extracellular to periplasm) (CGLYtex)
   Cys Gly [extracellular space] <-> Cys Gly [periplasm]
   Genes: ECSE_0261 or ECSE_0988 or ECSE_1460 or ECSE_2483

49. Choline transport via diffusion (extracellular to periplasm) (CHLtex)
   Choline [extracellular space] <-> Choline [periplasm]
   Genes: ECSE_0261 or ECSE_0988 or ECSE_1460 or ECSE_2483

50. Biotin transport via diffusion (extracellular to periplasm) (BTNtex)
   Biotin [extracellular space] <-> Biotin [periplasm]
   Genes: ECSE_2483 or ECSE_1460 or ECSE_0261 or ECSE_0988

51. Chitobiose transport via diffusion (extracellular to periplasm) (CHTBStex)
   N,N'-diacetylchitobiose [extracellular space] <-> N,N'-diacetylchitobiose [periplasm]
   Genes: ECSE_2483 or ECSE_0988 or ECSE_1460 or ECSE_0261

52. Butanesulfonate transport via diffusion (extracellular to periplasm) (BUTSO3tex)
   Butanesulfonate [extracellular space] <-> Butanesulfonate [periplasm]
   Genes: ECSE_0261 or ECSE_0988 or ECSE_1460 or ECSE_2483

53. Butyrate transport via diffusion (extracellular to periplasm) (BUTtex)
   Butyrate (n-C4:0) [extracellular space] <-> Butyrate (n-C4:0) [periplasm]
   Genes: ECSE_0261 or ECSE_0988 or ECSE_1460 or ECSE_2483

54. Citrate transport via diffusion (extracellular to periplasm) (CITtex)
   Citrate [extracellular space] <-> Citrate [periplasm]
   Genes: ECSE_0261 or ECSE_0988 or ECSE_1460 or ECSE_2483

55. Calcium (Ca+2) transport via diffusion (extracellular to periplasm) (CA2tex), EC 3.6.3.8
   Calcium [extracellular space] <-> Calcium [periplasm]
   Genes: ECSE_0261 or ECSE_0988 or ECSE_1460 or ECSE_2483

56. Cadmium (Cd+2) transport via diffusion (extracellular to periplasm) (CD2tex)
   Cadmium [extracellular space] <-> Cadmium [periplasm]
   Genes: ECSE_0261 or ECSE_0988 or ECSE_1460 or ECSE_2483

57. Chloride (Cl-1) transport via diffusion (extracellular to periplasm) (CLtex)
   Chloride [extracellular space] <-> Chloride [periplasm]
   Genes: ECSE_0261 or ECSE_0988 or ECSE_1460 or ECSE_2483

58. CMP transport via diffusion (extracellular to periplasm) (CMPtex)
   CMP [extracellular space] <-> CMP [periplasm]
   Genes: ECSE_0261 or ECSE_0988 or ECSE_1460 or ECSE_2483

59. Chloramphenicol transport via diffusion (extracellular to periplasm) (CMtex)
   Chloramphenicol [extracellular space] <-> Chloramphenicol [periplasm]
   Genes: ECSE_1460 or ECSE_2483 or ECSE_0988 or ECSE_0261

60. CO2 transport via diffusion (extracellular to periplasm) (CO2tex)
   CO2 [extracellular space] <-> CO2 [periplasm]
   Genes: ECSE_0261 or ECSE_0988 or ECSE_1460 or ECSE_2483

61. Cobalt (Co+2) transport via diffusion (extracellular to periplasm) (COBALT2tex)
   Co2+ [extracellular space] <-> Co2+ [periplasm]
   Genes: ECSE_0261 or ECSE_0988 or ECSE_1460 or ECSE_2483

62. Cytidine transport via diffusion (extracellular to periplasm) (CYTDtex)
   Cytidine [extracellular space] <-> Cytidine [periplasm]
   Genes: ECSE_0261 or ECSE_0988 or ECSE_1460 or ECSE_2483

63. DGMP transport via diffusion (extracellular to periplasm) (DGMPtex)
   DGMP [extracellular space] <-> DGMP [periplasm]
   Genes: ECSE_0261 or ECSE_0988 or ECSE_1460 or ECSE_2483

64. D-lactate transport via diffusion (extracellular to periplasm) (D_LACtex)
   D-Lactate [extracellular space] <-> D-Lactate [periplasm]
   Genes: ECSE_0261 or ECSE_0988 or ECSE_1460 or ECSE_2483

65. D-carnitine transport via diffusion (extracellular to periplasm) (CRNDtex)
   D-Carnitine [extracellular space] <-> D-Carnitine [periplasm]
   Genes: ECSE_1460 or ECSE_2483 or ECSE_0988 or ECSE_0261

66. L-carnitine transport via diffusion (extracellular to periplasm) (CRNtex)
   L-Carnitine [extracellular space] <-> L-Carnitine [periplasm]
   Genes: ECSE_0261 or ECSE_0988 or ECSE_1460 or ECSE_2483

67. Cytosine transport via diffusion (extracellular to periplasm) (CSNtex)
   Cytosine [extracellular space] <-> Cytosine [periplasm]
   Genes: ECSE_0261 or ECSE_0988 or ECSE_1460 or ECSE_2483

68. D-Alanine transport via diffusion (extracellular to periplasm) (DALAtex)
   D-Alanine [extracellular space] <-> D-Alanine [periplasm]
   Genes: ECSE_0261 or ECSE_0988 or ECSE_1460 or ECSE_2483

69. DAMP transport via diffusion (extracellular to periplasm) (DAMPtex)
   DAMP [extracellular space] <-> DAMP [periplasm]
   Genes: ECSE_0261 or ECSE_0988 or ECSE_1460 or ECSE_2483

70. 1,5-Diaminopentane transport via diffusion (extracellular to periplasm) (DAPtex)
   1,5-Diaminopentane [extracellular space] <-> 1,5-Diaminopentane [periplasm]
   Genes: ECSE_0261 or ECSE_0988 or ECSE_1460 or ECSE_2483

71. Copper (Cu+2) transport via diffusion (extracellular to periplasm) (CU2tex)
   Copper [extracellular space] <-> Copper [periplasm]
   Genes: ECSE_2483 or ECSE_0261 or ECSE_0988 or ECSE_1460

72. Copper (Cu+1) transport via diffusion (extracellular to periplasm) (CUtex)
   Cu+ [extracellular space] <-> Cu+ [periplasm]
   Genes: ECSE_0261 or ECSE_0988 or ECSE_1460 or ECSE_2483

73. Cyanide transport via diffusion (extracellular to periplasm) (CYANtex)
   Hydrogen cyanide [extracellular space] <-> Hydrogen cyanide [periplasm]
   Genes: ECSE_0261 or ECSE_0988 or ECSE_1460 or ECSE_2483

74. Deoxyguanosine transport via diffusion (extracellular to periplasm) (DGSNtex)
   Deoxyguanosine [extracellular space] <-> Deoxyguanosine [periplasm]
   Genes: ECSE_0261 or ECSE_0988 or ECSE_1460 or ECSE_2483

75. Cyanate transport via diffusion (extracellular to periplasm) (CYNTtex)
   Cyanate [extracellular space] <-> Cyanate [periplasm]
   Genes: ECSE_0261 or ECSE_0988 or ECSE_1460 or ECSE_2483

76. Decanoate transport via diffusion (extracellular to periplasm) (DCAtex)
   Decanoate (n-C10:0) [extracellular space] <-> Decanoate (n-C10:0) [periplasm]
   Genes: ECSE_0261 or ECSE_0988 or ECSE_1460 or ECSE_2483

77. DCMP transport via diffusion (extracellular to periplasm) (DCMPtex)
   DCMP [extracellular space] <-> DCMP [periplasm]
   Genes: ECSE_0261 or ECSE_0988 or ECSE_1460 or ECSE_2483

78. D-cysteine transport via diffusion (extracellular to periplasm) (CYSDtex)
   D-Cysteine [extracellular space] <-> D-Cysteine [periplasm]
   Genes: ECSE_0261 or ECSE_0988 or ECSE_1460 or ECSE_2483

79. 2-dehydro-3-deoxy-D-gluconate transport via diffusion (extracellular to periplasm) (DDGLCNtex)
   2-Dehydro-3-deoxy-D-gluconate [extracellular space] <-> 2-Dehydro-3-deoxy-D-gluconate [periplasm]
   Genes: ECSE_0988 or ECSE_1460 or ECSE_2483 or ECSE_0261

80. L-cysteine transport via diffusion (extracellular to periplasm) (CYStex)
   L-Cysteine [extracellular space] <-> L-Cysteine [periplasm]
   Genes: ECSE_0261 or ECSE_0988 or ECSE_1460 or ECSE_2483

81. D-serine transport via diffusion (extracellular to periplasm) (DSERtex)
   D-Serine [extracellular space] <-> D-Serine [periplasm]
   Genes: ECSE_0261 or ECSE_0988 or ECSE_1460 or ECSE_2483

82. DTMP transport via diffusion (extracellular to periplasm) (DTMPtex)
   DTMP [extracellular space] <-> DTMP [periplasm]
   Genes: ECSE_0261 or ECSE_0988 or ECSE_1460 or ECSE_2483

83. DUMP transport via diffusion (extracellular to periplasm) (DUMPtex)
   DUMP [extracellular space] <-> DUMP [periplasm]
   Genes: ECSE_0261 or ECSE_0988 or ECSE_1460 or ECSE_2483

84. Dihydroxyacetone transport via diffusion (extracellular to periplasm) (DHAtex)
   Dihydroxyacetone [extracellular space] <-> Dihydroxyacetone [periplasm]
   Genes: ECSE_0261 or ECSE_0988 or ECSE_1460 or ECSE_2483

85. Ethanolamine transport via diffusion (extracellular) (ETHAtex)
   Ethanolamine [extracellular space] <-> Ethanolamine [periplasm]
   Genes: ECSE_0261 or ECSE_0988 or ECSE_1460 or ECSE_2483

86. Ethanesulfonate transport via diffusion (extracellular to periplasm) (ETHSO3tex)
   Ethanesulfonate [extracellular space] <-> Ethanesulfonate [periplasm]
   Genes: ECSE_0261 or ECSE_0988 or ECSE_1460 or ECSE_2483

87. Ethanol transport via diffusion (extracellular to periplasm) (ETOHtex)
   Ethanol [extracellular space] <-> Ethanol [periplasm]
   Genes: ECSE_0261 or ECSE_0988 or ECSE_1460 or ECSE_2483

88. Fructose 6-phosphate transport via diffusion (extracellular to periplasm) (F6Ptex)
   D-Fructose 6-phosphate [extracellular space] <-> D-Fructose 6-phosphate [periplasm]
   Genes: ECSE_0261 or ECSE_0988 or ECSE_1460 or ECSE_2483

89. Formaldehyde transport via diffusion (extracellular to periplasm) (FALDtex)
   Formaldehyde [extracellular space] <-> Formaldehyde [periplasm]
   Genes: ECSE_0261 or ECSE_0988 or ECSE_1460 or ECSE_2483

90. Iron (II) transport via diffusion (extracellular to periplasm) (FE2tex)
   Fe2+ [extracellular space] <-> Fe2+ [periplasm]
   Genes: ECSE_0261 or ECSE_0988 or ECSE_1460 or ECSE_2483

91. Formate transport via diffusion (extracellular to periplasm) (FORtex)
   Formate [extracellular space] <-> Formate [periplasm]
   Genes: ECSE_0261 or ECSE_0988 or ECSE_1460 or ECSE_2483

92. Fructoselysine transporter via diffusion (extracellular) (FRULYStex)
   Fructoselysine [extracellular space] <-> Fructoselysine [periplasm]
   Genes: ECSE_0261 or ECSE_0988 or ECSE_1460 or ECSE_2483

93. Iron (III) transport via diffusion (extracellular to periplasm) (FE3tex)
   Iron (Fe3+) [extracellular space] <-> Iron (Fe3+) [periplasm]
   Genes: ECSE_0261 or ECSE_0988 or ECSE_1460 or ECSE_2483

94. D-fructuronate transport via diffusion (extracellular) (FRUURtex)
   D-Fructuronate [extracellular space] <-> D-Fructuronate [periplasm]
   Genes: ECSE_0261 or ECSE_0988 or ECSE_1460 or ECSE_2483

95. D-fructose transport via diffusion (extracellular to periplasm) (FRUtex)
   D-Fructose [extracellular space] <-> D-Fructose [periplasm]
   Genes: ECSE_0261 or ECSE_0988 or ECSE_1460 or ECSE_2483

96. L-fucose transport via diffusion (extracellular to periplasm) (FUCtex)
   L-Fucose [extracellular space] <-> L-Fucose [periplasm]
   Genes: ECSE_0261 or ECSE_0988 or ECSE_1460 or ECSE_2483

97. Fumarate transport via diffusion (extracellular to periplasm) (FUMtex)
   Fumarate [extracellular space] <-> Fumarate [periplasm]
   Genes: ECSE_0261 or ECSE_0988 or ECSE_1460 or ECSE_2483

98. Fusidic acid transport via diffusion (extracellular to periplasm) (FUSAtex)
   Fusidic acid [extracellular space] <-> Fusidic acid [periplasm]
   Genes: ECSE_1460 or ECSE_2483 or ECSE_0988 or ECSE_0261

99. D-glucose 1-phosphate transport via diffusion (G1Ptex)
   D-Glucose 1-phosphate [extracellular space] <-> D-Glucose 1-phosphate [periplasm]
   Genes: ECSE_0261 or ECSE_0988 or ECSE_1460 or ECSE_2483

100. Glycero-3-phosphocholine transport via diffusion (extracellular to periplasm) (G3PCtex)
   Sn-Glycero-3-phosphocholine [extracellular space] <-> Sn-Glycero-3-phosphocholine [periplasm]
   Genes: ECSE_0261 or ECSE_0988 or ECSE_1460 or ECSE_2483

101. D-glucosamine transport via diffusion (extracellular to periplasm) (GAMtex)
   D-Glucosamine [extracellular space] <-> D-Glucosamine [periplasm]
   Genes: ECSE_0261 or ECSE_0988 or ECSE_1460 or ECSE_2483

102. Gamma-butyrobetaine transport via diffusion (extracellular to periplasm) (GBBTNtex)
   Gamma-butyrobetaine [extracellular space] <-> Gamma-butyrobetaine [periplasm]
   Genes: ECSE_0261 or ECSE_0988 or ECSE_1460 or ECSE_2483

103. Glycero-3-phosphoethanolamine transport via diffusion (extracellular to periplasm) (G3PEtex)
   Sn-Glycero-3-phosphoethanolamine [extracellular space] <-> Sn-Glycero-3-phosphoethanolamine [periplasm]
   Genes: ECSE_0988 or ECSE_1460 or ECSE_2483 or ECSE_0261

104. Glycerophoglycerol transport via diffusion (extracellular to periplasm) (G3PGtex)
   Glycerophosphoglycerol [extracellular space] <-> Glycerophosphoglycerol [periplasm]
   Genes: ECSE_0261 or ECSE_0988 or ECSE_1460 or ECSE_2483

105. Glycero-3-phospho-1-inositol transport via diffusion (extracellular to periplasm) (G3PItex)
   Sn-Glycero-3-phospho-1-inositol [extracellular space] <-> Sn-Glycero-3-phospho-1-inositol [periplasm]
   Genes: ECSE_0261 or ECSE_0988 or ECSE_1460 or ECSE_2483

106. GDP transport via diffusion (extracellular to periplasm) (GDPtex)
   GDP [extracellular space] <-> GDP [periplasm]
   Genes: ECSE_1460 or ECSE_2483 or ECSE_0988 or ECSE_0261

107. Glycerophosphserine transport via diffusion (extracellular to periplasm) (G3PStex)
   Glycerophosphoserine [extracellular space] <-> Glycerophosphoserine [periplasm]
   Genes: ECSE_0261 or ECSE_0988 or ECSE_1460 or ECSE_2483

108. Glucose 6-phosphate transport via diffusion (extracellular to periplasm) (G6Ptex)
   D-Glucose 6-phosphate [extracellular space] <-> D-Glucose 6-phosphate [periplasm]
   Genes: ECSE_0261 or ECSE_0988 or ECSE_1460 or ECSE_2483

109. D-galactose 1-phosphate transport via diffusion (extracellular to periplasm) (GAL1Ptex)
   Alpha-D-Galactose 1-phosphate [extracellular space] <-> Alpha-D-Galactose 1-phosphate [periplasm]
   Genes: ECSE_0261 or ECSE_0988 or ECSE_1460 or ECSE_2483

110. Beta D-galactose transport via diffusion (extracellular to periplasm) (GALBDtex)
   Beta D-Galactose [extracellular space] <-> Beta D-Galactose [periplasm]
   Genes: ECSE_0261 or ECSE_0988 or ECSE_1460 or ECSE_2483

111. D-gluconate transport via diffusion (extracellular to periplasm) (GLCNtex)
   D-Gluconate [extracellular space] <-> D-Gluconate [periplasm]
   Genes: ECSE_0261 or ECSE_0988 or ECSE_1460 or ECSE_2483

112. L-galactonate transport via diffusion (extracellular to periplasm) (GALCTNLtex)
   L-Galactonate [extracellular space] <-> L-Galactonate [periplasm]
   Genes: ECSE_2483 or ECSE_1460 or ECSE_0988 or ECSE_0261

113. D-glucarate transport via diffusion (extracellular to periplasm) (GLCRtex)
   D-Glucarate [extracellular space] <-> D-Glucarate [periplasm]
   Genes: ECSE_0261 or ECSE_0988 or ECSE_1460 or ECSE_2483

114. D-galactonate transport via diffusion (extracellular to periplasm) (GALCTNtex)
   D-Galactonate [extracellular space] <-> D-Galactonate [periplasm]
   Genes: ECSE_0261 or ECSE_0988 or ECSE_1460 or ECSE_2483

115. D-galactarte transport via diffusion (extracellular to periplasm) (GALCTtex)
   D-Galactarate [extracellular space] <-> D-Galactarate [periplasm]
   Genes: ECSE_0261 or ECSE_0988 or ECSE_1460 or ECSE_2483

116. D-glucuronate 1-phosphate transport via diffusion (extracellular to periplasm) (GLCUR1Ptex)
   D-Glucuronate 1-phosphate [extracellular space] <-> D-Glucuronate 1-phosphate [periplasm]
   Genes: ECSE_0261 or ECSE_0988 or ECSE_1460 or ECSE_2483

117. D-glucuronat transport via diffusion (extracellular to periplasm) (GLCURtex)
   D-Glucuronate [extracellular space] <-> D-Glucuronate [periplasm]
   Genes: ECSE_0261 or ECSE_0988 or ECSE_1460 or ECSE_2483

118. Galactitol transport via diffusion (extracellular to periplasm) (GALTtex)
   Galactitol [extracellular space] <-> Galactitol [periplasm]
   Genes: ECSE_0261 or ECSE_0988 or ECSE_1460 or ECSE_2483

119. Glucose transport via diffusion (extracellular to periplasm) (GLCtex_copy1)
   D-Glucose [extracellular space] <-> D-Glucose [periplasm]
   Genes: ECSE_0261 or ECSE_0988 or ECSE_1460 or ECSE_2483

120. D-galacturonate transport via diffusion (extracellular to periplasm) (GALURtex)
   D-Galacturonate [extracellular space] <-> D-Galacturonate [periplasm]
   Genes: ECSE_0261 or ECSE_0988 or ECSE_1460 or ECSE_2483

121. L-glutamine transport via diffusion (extracellular to periplasm) (GLNtex)
   L-Glutamine [extracellular space] <-> L-Glutamine [periplasm]
   Genes: ECSE_0261 or ECSE_0988 or ECSE_1460 or ECSE_2483

122. D-galactose transport via diffusion (extracellular to periplasm) (GALtex)
   D-Galactose [extracellular space] <-> D-Galactose [periplasm]
   Genes: ECSE_0261 or ECSE_0988 or ECSE_1460 or ECSE_2483

123. D-glucosamine 6-phosphate transport via diffusion (extracellular to periplasm) (GAMAN6Ptex)
   D-Glucosamine 6-phosphate [extracellular space] <-> D-Glucosamine 6-phosphate [periplasm]
   Genes: ECSE_0261 or ECSE_0988 or ECSE_1460 or ECSE_2483

124. L-glutamate transport via diffusion (extracellular to periplasm) (GLUtex)
   L-Glutamate [extracellular space] <-> L-Glutamate [periplasm]
   Genes: ECSE_0261 or ECSE_0988 or ECSE_1460 or ECSE_2483

125. Glyceraldehyde transport via diffusion (extracellular to periplasm) (GLYALDtex)
   D-Glyceraldehyde [extracellular space] <-> D-Glyceraldehyde [periplasm]
   Genes: ECSE_0261 or ECSE_0988 or ECSE_1460 or ECSE_2483

126. Glycine betaine transport via diffusion (extracellular to periplasm) (GLYBtex)
   Glycine betaine [extracellular space] <-> Glycine betaine [periplasm]
   Genes: ECSE_0261 or ECSE_0988 or ECSE_1460 or ECSE_2483

127. Glycerol-2-phosphate transport via diffusion (extracellular to periplasm) (GLYC2Ptex)
   Glycerol 2-phosphate [extracellular space] <-> Glycerol 2-phosphate [periplasm]
   Genes: ECSE_2483 or ECSE_0261 or ECSE_0988 or ECSE_1460

128. Guanosine transport via diffusion (extracellular to periplasm) (GSNtex)
   Guanosine [extracellular space] <-> Guanosine [periplasm]
   Genes: ECSE_0261 or ECSE_0988 or ECSE_1460 or ECSE_2483

129. Glycerol-3-phosphate transport via diffusion (extracellular to periplasm) (GLYC3Ptex)
   Glycerol 3-phosphate [extracellular space] <-> Glycerol 3-phosphate [periplasm]
   Genes: ECSE_0261 or ECSE_0988 or ECSE_1460 or ECSE_2483

130. D-glycerate transport via diffusion (extracellular to periplasm) (GLYCAtex)
   (R)-Glycerate [extracellular space] <-> (R)-Glycerate [periplasm]
   Genes: ECSE_0261 or ECSE_0988 or ECSE_1460 or ECSE_2483

131. Glutathione (ox) transport via diffusion (extracellular to periplasm) (GTHOXtex)
   Oxidized glutathione [extracellular space] <-> Oxidized glutathione [periplasm]
   Genes: ECSE_0261 or ECSE_0988 or ECSE_1460 or ECSE_2483

132. Glutathione transport via diffusion (extracellular to periplasm) (GTHRDtex)
   Reduced glutathione [extracellular space] <-> Reduced glutathione [periplasm]
   Genes: ECSE_0261 or ECSE_0988 or ECSE_1460 or ECSE_2483

133. Glycolate transport via diffusion (extracellular to periplasm) (GLYCLTtex)
   Glycolate [extracellular space] <-> Glycolate [periplasm]
   Genes: ECSE_0261 or ECSE_0988 or ECSE_1460 or ECSE_2483